MNXR132553: reaction in the MetaNetX namespace

Reaction: alpha-N-Acetyl-Leu-Leu-Arg (MNXM166974) + 4-nitroaniline (MNXM2087) = alpha-N-Acetyl-Leu-Leu-Arg-4-nitroanilide (MNXM166975) + H2O (WATER)
Not balanced or not checked.
EC numbers: 3.4.21

The same reaction in each source database:
- SABIO-RK 14026: H2O + alpha-N-Acetyl-Leu-Leu-Arg-4-nitroanilide = 4-Nitroaniline + alpha-N-Acetyl-Leu-Leu-Arg
